Reaction: (R)-lipoamide (MNXM1024) + acyl carrier protein = Lipoyl-[acp] (MNXM1093279) + NH4(+) (MNXM729302)
Not balanced or not checked.

The same reaction in each source database:
- BiGG: Acyl carrier protein + H+ + Lipoamide C8H15NOS2 = Ammonium + Lipoyl-[acp]

Names: Lipoyl-ACP:protein lipoyltransferase

Source identifiers: BiGG LIPPT_m
MetaNetX MNXR159210
